Relations of Homo sapiens SNORD13P2 in Comparative Toxicogenomics Database, through Pathway Commons

SNORD13P2 is affected by (-)-epigallocatechin 3-gallate [PMID 22079256]; Lactic Acid [PMID 30851411]; potassium chromate [PMID 22079256].